N-Methylhydantoin
KEGG compound C02565
Also called: N-Methylimidazolidine-2,4-dione

## Properties
  Formula: C4H6N2O2
  Exact mass: 114.0429
  Mol weight: 114.10

## Reactions
  Creatinine + H2O <=> N-Methylhydantoin + Ammonia (R02922, EC 3.5.4.21)
  ATP + N-Methylhydantoin + 2 H2O <=> ADP + Orthophosphate + N-Carbamoylsarcosine (R03187, EC 3.5.2.14)

## Pathways
  Arginine and proline metabolism (map00330)
  Metabolic pathways (map01100)

## Cross-references
  PubChem: 5563
  ChEBI: 16354
  J-GLOBAL: J100.995H
